C4 photosynthetic carbon assimilation cycle, NADP-ME type

Organisms with evidence: Zea mays
Source: MetaCyc

Identifier: PWY-241
Synonyms: PCA cycle; C4 photosynthesis, NADP-ME type
Pathway class: Photosynthesis
Expected taxonomic range: Embryophyta
References: PMID 16666063, 21631531, 23414801, 22186372, 24146374, 24706552, 20933433, 17496111, 24609651

Summary:
General Background

The main CO2 fixation enzyme in plants, EC 4.1.1.39, ribulose-bisphosphate carboxylase/oxygenase (RuBisCO), has both carboxylase (photosynthetic CO2 fixation) and oxygenase (photorespiration) activities. The carboxylase activity is favored at high CO2/O2 ratio, whereas the oxygenase activity predominates at a decreased CO2/O2 ratio.

At the time when RuBisCO first evolved, atmospheric CO2 concentration was very high and thus the enzyme's carboxylase activity was favored. However, later in evolution, atmospheric O2 concentration began to rise and RuBisCO's oxygenase activity increased at the expense of the carboxylase activity. At current CO2 levels, photorespiration can reduce photosynthesis by more than 40%.

C4 plants have evolved to respond to lowered CO2 levels. The C4 photosynthetic carbon assimilation cycle starts with carbon fixation in the mesophyll cells by a combination of EC 4.2.1.1, carbonic anhydrase, which converts the gasous CO2 to soluble hydrogen carbonate, and EC 4.1.1.31, phosphoenolpyruvate carboxylase, which incorporates the latter, forming the C4 acid oxaloacetate. Oxaloacetate or a derivative thereof ( L-aspartate) is then transported from the mesophyll cells to bundle sheath cells. Once inside the bundle sheath cells, CO2 is released from the C4 acids, generating a micro-environment with a much higher concentration of CO2, suitable for an efficient carboxylation by RuBisCO.

There are at least three variations of the C4 photosynthetic carbon assimilation cycle in plants, namely the NADP-ME (NADP-malic enzyme), NAD-ME (NAD-malic enzyme), or PEPCK (phosphoenolpyruvate carboxykinase) types. The NADP-ME variant does not involve L-aspartate and utilizes an NADP-dependent malic enzyme to releases CO2 from (S)-malate. The NAD-ME variant does involve L-aspartate and utilizes an NAD-dependent malic enzyme. The PEPCK variant contains an additional route for CO2 release by EC 4.1.1.49, phosphoenolpyruvate carboxykinase (ATP), which usually operates to supplement the NADP-ME variant.

However, recent research indicates a flexibility between the three subtypes of C4 photosynthesis (see also C4 photosynthetic carbon assimilation cycle, NAD-ME type and C4 photosynthetic carbon assimilation cycle, PEPCK type) which is documented by the occurrence of mixed C4 decarboxylation pathways in carious plants previously considered to belong to exclusively one C4 photosynthetic type [PMID 24609651]. For instance, Zea mays has been shown to use both L-aspartate and oxaloacetate for the generation of CO2 [Chapman81]. In addition, it has been demonstrated that maize leaves exhibit the corresponding aspartate aminotransferase activity to maintain an efficient flow-rate. Moreover, the phosphoenol carboxykinase (PEPCK), considered the hallmark of the PEPCK pathway, is also active in maize and shown to support L-aspartate-driven photosynthesis [PMID 22186372]. Similar results have been reported from the NADP-ME type plant Flaveria bidentis which also utilized both L-aspartate and oxaloacetate equally and demonstrated aspartate aminotransferase activity [Meister96]. In general, current discussion of the C4 photosynthetic pathway types move in a direction favoring the existence of only two subtypes, i.e. NADP-ME and NAD-ME which may both contain the supplementary PEPCK cycle [PMID 24609651].

About This Pathway

C4 photosynthesis basically represents a CO2 concentrating mechanism (CCM) which independently originated more than 60 times in plants indicating the evolutionary drive to optimize photosynthetic CO2 fixation as an tool to keep pace with an ever-changing environment [PMID 21631531].This MetaCyc pathway describes the NADP-ME variant, found in major C4 crops such as maize, sorghum, and sugar cane. Note that the pathway spans two cell types, mesophyll and bundle sheath cells.

The roles and sub-cellular locations of carbonic anhydrases (CA) in plants differ and are metabolically integrated in a rather complex manner regardless of the seemingly simple reaction they catalyze, i.e. the reversible hydration of CO2 to hydrogen carbonate [Badger03, Moroney01]. In C3 plants CA's are ambivalent enzymes and contribute to increased CO2 concentration in micro-compartments creating a more efficient environment for the carbon fixating role of RuBisCO in the chloroplast, and also have non-photosynthetic functions as in lipid biosynthesis and operating as antioxidant [PMID 24146374]. However, in C4 plants β-carbonic anhydrases operating in the cytoplasm of mesophyll cells are considered essential for the operation of the pathway by providing the PEP-carboxylase substrate hydrogen carbonate for CO2 fixation into oxaloacetate [PMID 16666063]. Corresponding β-carbonic anhydrases characterized in Zea mays, i.e. CA2 [PMID 20933433] and in Flaveria bidentis [PMID 17496111], i.e. CA3 are part of a small CA family in this plants where only one member is directly involved in the first reaction of C4 photosynthesis [PMID 23414801]. However, it appears that even those β-carbonic anhydrases have only a limited role in C4 photosynthesis under current climate conditions and are more essential when C4 plants are stressed by high temperature and drought [PMID 24706552].

The initial CO2 fixation occurs in the mesophyll cells, producing oxaloacetate that is subsequently converted to (S)-malate. Malate is transported into bundle sheath cells and CO2 is released there by an NADP-dependent malic enzyme. Pyruvate reenters the mesophyll cells and replenishes phosphoenolpyruvate.

Experimental evidence indicates that CO2 fixation in cyanobacteria is mediated by the C3 pathway, and although C4 acids are among the initial products of photosynthesis, these organisms do not have the enzymatic capacity for the operation of a C4 pathway [Colman89].

Reactions in order:
1. H+ + NADPH + oxaloacetate <=> (S)-malate + NADP+ (EC 1.1.1.82; MALATE-DEHYDROGENASE-NADP+-RXN)
   enzyme: malate dehydrogenase (NADP), gene not recorded
   enzyme: malate dehydrogenase (NADP) [Spinacia oleracea], encoded by MDH (P52426)
   enzyme: NADP malate dehydrogenase, gene not recorded
   enzyme: NADP malate dehydrogenase [Zea mays], encoded by MDH6
   follows step 6
2. (S)-malate => (S)-malate [out] (TRANS-RXN-374)
   no enzyme is linked to this step in the database
3. (S)-malate + NADP+ => pyruvate + CO2 + NADPH (EC 1.1.1.40; MALIC-NADP-RXN)
   enzyme: malate dehydrogenase (oxaloacetate-decarboxylating) (NADP+), gene not recorded (protein NADP malic enzyme)
   enzyme: malate dehydrogenase [Escherichia coli], encoded by maeB (b2463); cofactors: Mg2+, Mn2+; activated by acetyl phosphate, ammonium, β-D-glucose 6-phosphate, L-glutamate, L-aspartate, K+; inhibited by cyclic-AMP (allosteric), NADP+, acetyl-CoA (allosteric), fumarate, Zn2+, oxaloacetate (allosteric), NADH (allosteric)
   enzyme: malate dehydrogenase [Zea mays], encoded by me1; located in chloroplast
   follows step 1
4. pyruvate => pyruvate [out] (TRANS-RXN0-570)
   enzyme: pyruvate export, gene not recorded
5. pyruvate + phosphate + ATP <=> H+ + phosphoenolpyruvate + AMP + diphosphate (EC 2.7.9.1; PYRUVATEORTHOPHOSPHATE-DIKINASE-RXN)
   enzyme: pyruvate phosphate dikinase, gene not recorded
   enzyme: pyruvate, phosphate dikinase [Zea mays], encoded by pdk1; located in chloroplast
   follows step 3
6. phosphoenolpyruvate + hydrogencarbonate => phosphate + oxaloacetate (EC 4.1.1.31; PEPCARBOX-RXN)
   enzyme: phosphoenolpyruvate carboxylase, gene not recorded
   enzyme: phosphoenolpyruvate carboxylase [Arabidopsis thaliana], encoded by PPC3 (At3g14940); located in cytosol
   enzyme: phosphoenolpyruvate carboxylase, gene not recorded; cofactors: Mg2+; activated by β-D-glucose 6-phosphate (allosteric), glycine (allosteric); inhibited by (S)-malate (allosteric), L-aspartate (allosteric)
   enzyme: phosphoenolpyruvate carboxylase [Methanothermobacter thermautotrophicus], encoded by ppcA (MTH_943); activated by Mg2+ (allosteric); inhibited by GTP, L-aspartate, ATP, potassium chloride, sodium chloride, ADP
   enzyme: phosphoenolpyruvate carboxylase [Methylobacterium extorquens], encoded by ppcA (MexAM1_META1p1732)
   enzyme: phosphoenolpyruvate carboxylase, gene not recorded; activated by phosphate
   enzyme: phosphoenolpyruvate carboxylase [Escherichia coli], encoded by ppc (b3956); cofactors: Mg2+; activated by dioxane, acetyl-CoA (allosteric), β-D-fructose 1,6-bisphosphate (allosteric), GTP (allosteric), CDP, CMP, an alcohol; inhibited by L-aspartate (allosteric), (S)-malate (allosteric), (RS)-phosphomalate, phospholactate (competitive); located in cytosol
   enzyme: phosphoenolpyruvate carboxylase [Zea mays], encoded by pep1; located in cytoplasm
7. hydrogencarbonate + H+ <=> CO2 + H2O (EC 4.2.1.1; RXN0-5224)
   enzyme: β-carbonic anhydrase [Flaveria bidentis], encoded by CA3 (Q84Y09); cofactors: Zn2+
   enzyme: carbonic anhydrase [Methanothermobacter thermautotrophicus], encoded by cab (Q50565); cofactors: Zn2+
   enzyme: carbonic anhydrase [Escherichia coli], encoded by can (b0126); cofactors: Zn2+; located in cytosol
   enzyme: carbonate dehydratase [Arabidopsis thaliana], encoded by CA1 (At3g01500); located in chloroplast
   enzyme: carbonic anhydrase [Homo sapiens], encoded by CA1 (P00915); located in extracellular space, cytoplasm
   enzyme: carbonic anhydrase [Escherichia coli], encoded by cynT (b0339); cofactors: Zn2+; inhibited by acetazolamide, cyanate; located in cytosol
   enzyme: carbonate dehydratase [Zea mays], encoded by CA2
   enzyme: carbonate dehydratase [Parasynechococcus marenigrum WH 8102], encoded by ndhA (SYNW2274), ndhB (SYNW1873), ndhC (SYNW0207), ndhE (Q7U405), ndhH (SYNW2299), ndhI (SYNW2273), ndhJ (SYNW0209), ndhK (SYNW0208), ndhL (SYNW1521), ndhM (SYNW2258), ndhN (SYNW2066); located in thylakoid membrane
   enzyme: carbonate dehydratase [Parasynechococcus marenigrum WH 8102], encoded by ndhG (Q7U404); located in inner membrane (sensu Gram-negative Bacteria)
   enzyme: carbonate dehydratase [Parasynechococcus marenigrum WH 8102], encoded by ndhO (SYNW2219); located in thylakoid membrane, inner membrane (sensu Gram-negative Bacteria)
   enzyme: carbonate dehydratase [Parasynechococcus marenigrum WH 8102], encoded by ndhD4 (Q7U5J4), ndhF4 (Q7U5J3); located in membrane
   enzyme: carbonate dehydratase [Parasynechococcus marenigrum WH 8102], encoded by cupB (Q7U5J5)

Genes (31): MDH, MDH6, maeB, me1, pdk1, PPC3, ppcA, ppc, pep1, CA3, cab, can, CA1, cynT, CA2, ndhA, ndhB, ndhC, ndhE, ndhG, ndhH, ndhI, ndhJ, ndhK, ndhL, ndhM, ndhN, ndhO, ndhD4, ndhF4, cupB
